EC 2.3.1.20: diacylglycerol O-acyltransferase (BRENDA) (part 10 of 10)
Reaction: acyl-CoA + 1,2-diacyl-sn-glycerol = CoA + triacylglycerol

Brandt, C.; McFie, P.J.; Vu, H.; Chumala, P.; Katselis, G.S.; Stone, S.J. Identification of calnexin as a diacylglycerol acyltransferase-2 interacting protein (2019), PLoS ONE, 14, e0210396 .
Organisms: Mus musculus
Protein: Dgat2 (Q9DCV3)
Natural substrates and products: acyl-CoA + 1,2-diacyl-sn-glycerol -> CoA + 1,2,3-triacylglycerol; calnexin is a DGAT2-interacting protein
Substrates and products: palmitoyl-CoA + 1,2-oleoyl-sn-glycerol -> CoA + 1,2-dioleoyl-3-palmitoyl-sn-glycerol (usage of fluorescent NBD-tagged palmitoyl-CoA as substrate)
Metals and ions: Mg2+ (required)
Activators (+): calnexin (calnexin is a diacylglycerol acyltransferase-2 interacting protein)
Inhibitors (-): no inhibition by selective DGAT1 inhibitor PF-04620110
Function: malfunction (calnexin-deficient mouse embryonic fibroblasts have reduced intracellular triacylglycerol levels and fewer large lipid droplets); metabolism (DGAT-2 atalyzes the final step of triacylglycerol (TG) biosynthesis); DGAT2 is part of a high molecular weight (about 650 kD) complex. Calnexin, an endoplasmic reticulum chaperone, interacts with DGAT2. The interaction between calnexin and DGAT2 suggests that calnexin may play a role in lipid metabolism, including adipocyte differentiation. The subcellular localization and stability of DGAT2 are not altered by the absence of calnexin; physiological function (DGAT2 catalyzes the formation of triacylglycerol (TG) using fatty acyl coenzyme A (CoA) and 1,2-diacylglycerol (DG) as substrates. TG is the major form of stored metabolic energy in eukaryotic organisms that is sequestered in the hydrophobic core of cytosolic lipid droplets until it is needed. DGAT-2 catalyzes TG synthesis for lipid droplet growth)
Localisation: endoplasmic reticulum membrane (DGAT-2 is an integral membrane, it has two transmembrane domains separated by a short loop (about 5-8 amino acids) that extends into the endoplasmic reticulum (ER) lumen. The first transmembrane domain contains an ER targeting signal while the bulk of DGAT2 C-terminal to its second transmembrane is exposed to the cytosol); lipid droplet; microsome; the bulk of DGAT2 C-terminal to its second transmembrane is exposed to the cytosol. Although present in the ER, DGAT2 also co-localizes with lipid droplets
Source tissue: 3T3-L1 cell; fibroblast; preadipocyte
Post-translational modification: DGAT2 is degraded via the proteasome in a ubiquitin-dependent manner
Variants: construction of chimeric enzyme BioId/DGAT2, DGAT2 is fused in-frame to the C-terminus of a promiscuous biotin ligase, BirA. Like DGAT2, BioId/DGAT2 stimulates the formation of large lipid droplets. Fusing DGAT2 to the C-terminus does not appear to change its localization or function in cells. When biotin is added to the culture medium, with or without oleate, there is a strong biotinylation signal that co-localizes with BioId/DGAT2 both in the endoplasmic reticulum and around lipid droplets. Protein interaction analysis of biotinylated BioId/DGAT2 in recombinant HEK-293T cells, overview
Subunits: DGAT2 is part of a high molecular weight (about 650 kD) complex
pH optimum: 7.6 (assay at)
Temperature optimum: 37 °C (assay at)
Cloning: recombinant expression of FLAG- or myc-tagged DGAT-2 fused to biotin ligase in HEK-293T cells and in COS-7 cells
Purification: recombinant biotinylated FLAG- or myc-tagged DGAT-2 fused to biotin ligase from HEK-293T cells, biotinylated proteins are captured with magnetic streptavidin beads
Names used: acyl CoA:diacylglycerol acyltransferase-2; DGAT-2; DGAT2; diacylglycerol acyltransferase-2

Chen, B.; Wang, J.; Zhang, G.; Liu, J.; Manan, S.; Hu, H.; Zhao, J. Two types of soybean diacylglycerol acyltransferases are differentially involved in triacylglycerol biosynthesis and response to environmental stresses and hormones (2016), Sci. Rep., 6, 28541 .
Organisms: Glycine max
Protein: DGAT2D (K7K424), DGAT1A (Q5GKZ7)
Natural substrates and products: acyl-CoA + 1,2-diacyl-sn-glycerol -> CoA + 1,2,3-triacylglycerol
Substrates and products: linolenoyl-CoA + 1,2-diacyl-sn-glycerol -> CoA + 1,2-diacyl-3-linolenoyl-glycerol; linoleoyl-CoA + 1,2-diacyl-sn-glycerol -> CoA + 1,2-diacyl-3-linoleoyl-glycerol; substrate specificity of isozyme GmDGAT1A, comparison with isozyme GmDGAT2D, overview. GmDGAT1A prefers to use 18:3-acyl CoA for TAG synthesis; substrate specificity of isozyme GmDGAT2D, comparison with isozyme GmDGAT1A, overview. GmDGAT2D prefers to use oleoyl-acyl CoA and linoleoyl-acyl CoA for TAG synthesis; oleoyl-CoA + 1,2-diacyl-sn-glycerol -> CoA + 1,2-diacyl-3-oleoyl-glycerol
Function: quantification of triacylglycerol and analysis of fatty acid composition; physiological function (isozyme GmDGAT1A may play a role in usual seed triacylglycerol (TAG) production. Isozymes GmDGAT1A and 2D are differentially regulated by jasmonate during insect and wounding responses and abscisic acid for cold and heat stress response, indicating their different functions in soybean stress responses); physiological function (isozyme GmDGAT2D plays a role in usual seed triacylglycerol (TAG) production and is also involved in other tissues in responses to environmental and hormonal cues. Isozymes GmDGAT1A and 2D are differentially regulated by jasmonate during insect and wounding responses and abscisic acid for cold and heat stress response, indicating their different functions in soybean stress responses. Ectopic expression of GmDGATs in soybean hairy roots promotes TAG accumulation)
Expression: down-regulated (GmDGAT2D is repressed by insect biting and jasmonate); isozymes GmDGAT1A and 2D are differentially regulated by jasmonate during insect and wounding responses and abscisic acid for cold and heat stress response, indicating their different functions in soybean stress responses; up-regulated (GmDGAT2D is upregulated by cold and heat stress and abscisic acid signaling)
Localisation: endoplasmic reticulum; determination of the subcellular localization of GmDGAT-GFP performed by using tobacco leaf infiltration. Comparison of tissue expression patterns of isozymes GmDGAT1A and GmDGAT2D in nodules, roots, stems, leaves, flowers, pods, and seeds
Source tissue: flower; flower (GmDGAT2D is mainly expressed in flower tissues); leaf; GmDGAT1A is mainly expressed in seeds, but also in tissues like roots, leaves, flowers, at relatively lower levels; GmDGAT2D transcripts are high in flowers and seeds, but also present in other tissues at lower levels, such as roots, leaves and pods; pod; root; root nodule; seed (GmDGAT1A is highly expressed in seeds, the expression pattern is consistent with oil accumulation); seed (high expression level, the expression pattern is consistent with oil accumulation)
Variants: TAG biosynthesis and metabolic engineering of soybean oil with appropriate DGATs. GmDGAT1A-transgenic hairy roots synthesize more 18:3-triacylglycerols. Overexpression of GmDGAT1A in Arabidopsis thaliana seeds enhances the TAG production, GmDGAT1A enhances 18:3-TAG and reduces 20:1-TAG contents in rod1 mutant seeds; TAG biosynthesis and metabolic engineering of soybean oil with appropriate DGATs. GmDGAT2D-transgenic hairy roots synthesize more linoleoyl- or oleoyl-triacylglycerols. Overexpression of GmDGAT2D in Arabidopsis thaliana seeds enhances the TAG production, GmDGAT2D promotes linoleoyl-TAG in wild-type but enhances oleoyl-TAG production in rod1 mutant seeds
Cloning: gene DGAT1A, functional recombinant expression in Saccharomyces cerevisiae mutant strain H1246 and in Saccharomyces cerevisiae wild-type strain YPH499a, isozyme GmDGAT1A complements the TAG deficiency of mutant strain H1246. Recombinant expression in Arabidopsis thaliana using the Agrobacterium tumefaciens GV3101 transfection method. Quantitative RT-PCR enzyme expression analysis. Determination of the subcellular localization of GmDGAT-GFP performed by using tobacco leaf infiltration; gene DGAT2D, functional recombinant expression in Saccharomyces cerevisiae mutant strain H1246 and in Saccharomyces cerevisiae wild-type strain YPH499a, isozyme GmDGAT2D complements the TAG deficiency of mutant strain H1246. Recombinant ectopic GmDGAT2D expression in soybean hairy roots, recombinant expression in Arabidopsis thaliana using the Agrobacterium tumefaciens GV3101 transfection method. Quantitative RT-PCR enzyme expression analysis. Determination of the subcellular localization of GmDGAT-GFP performed by using tobacco leaf infiltration
Names used: diacylglycerol acyltransferase; diacylglycerol O-acyltransferase 1A; diacylglycerol O-acyltransferase 2D; GmDGAT1A; GmDGAT2D

Panigrahi, R.; Matsui, T.; Song, A.H.; Caldo, K.M.P.; Young, H.S.; Weselake, R.J.; Lemieux, M.J. Intrinsic disorder in the regulatory N-terminal domain of diacylglycerol acyltransferase 1 from Brassica napus (2018), Sci. Rep., 8, 16665 .
Organisms: Brassica napus
Protein: DGAT1.a (K9LL63)
Natural substrates and products: acyl-CoA + 1,2-diacyl-sn-glycerol -> CoA + 1,2,3-triacylglycerol
Substrates and products: interaction of CoA and oleoyl-CoA with the cytoplasmic N-terminal region (BnaDGAT11-113) of isoform BnaC.DGAT1.a. Truncated forms BnaDGAT11-113 and BnaDGAT11-80 interact with oleoyl-CoA or CoA with micromolar affinity, docking study and kinetics. The N-terminal domain of BnaDGAT1 has a higher affinity for thioester than free CoA. Interestingly, BnaDGAT11-80 also interacts with both ligands but with lower affinity. Ligand binding results in gain of secondary structure in mutants BnaDGAT11-113 and BnaDGAT11-80; oleoyl-CoA + 1,2-diacyl-sn-glycerol -> CoA + 1,2-diacyl-3-oleoyl-glycerol
Inhibitors (-): CoA (an allosteric modulator of DGAT1, interaction with the cytoplasmic N-terminal region, overview); the cytoplasmic N-terminal domain of Brassica napus diacylglycerol acyltransferase, (DGAT1) includes an inhibitory module and allosteric binding sites, conformational heterogeneity in the N-terminal domain of DGAT1; oleoyl-CoA (an allosteric modulator of DGAT1, interaction with the cytoplasmic N-terminal region, overview)
Function: determination of conformational heterogeneity in the N-terminal domain of DGAT1, disorder propensity for the full-length BnaDGAT11-501 sequence, overview. A small gain of secondary structure is induced by ligand binding. The cytoplasmic N-terminal domain of Brassica napus diacylglycerol acyltransferase, (DGAT1) includes an inhibitory module and allosteric binding sites; physiological function (intrinsic disorder in plant proteins has been reported to be essential for the stress response. An intrinsically disordered region (IDR) spanning the N-terminal cytosolic domain of the intramembrane enzyme diacylglycerol acyltransferase1 (DGAT1) from canola-type Brassica napus, has been identified. The IDR spans amino acid residues 1-80, while residues 81-113 have a folded structure. DGAT1 (EC 2.3.1.20) catalyzes the acyl-coenzyme A (CoA)-dependent acylation of sn-1, 2-diacylglycerol (DAG) to produce triacylglycerol (TAG) and CoA. TAG serves as an energy source for germination in plants, a component of edible oil. This enzyme has a substantial effect on carbon flux into seed oil)
Localisation: endoplasmic reticulum membrane; DGAT1 (BnaDGAT1) is a polytopic membrane protein in the endoplasmic reticulum (ER) with its N-terminal domain (residues 1-113) localized to the cytoplasm. Structure model of isozyme DGAT1-a transmembrane and cytosolic domains, overview
Variants: construction of truncated enzyme mutants, BnaDGAT11-113 comprises the full-length cytoplasmic domain, and BnaDGAT11-80 comprises the autoinhibitory domain, the truncated proteins are non-globular and monomeric in vitro
Subunits: 1 * 21000, about, recombinant His-tagged cytosolic domain BnaDGAT11-113, sequence calculation, 1 * 10500, about, recombinant His-tagged autoinhibitory domain BnaDGAT11-80, sequence calculation
Molecular weight: 8600 Da (recombinant His-tagged cytosolic domain BnaDGAT11-80, gel filtration); 13900 Da (recombinant His-tagged cytosolic domain BnaDGAT11-113, gel filtration)
Crystal structure: purified recombinnat truncated enzyme forms, BnaDGAT11-113 and BnaDGAT11-80, X-ray diffraction structure determination and analysis. Synchrotron small-angle X-ray scattering (SAXS) experiments are performed to obtain detailed 3D structural information on this disordered region of DGAT1, multi-state modeling
Cloning: gene DGAT1, recombinant expression of N-terminally His-tagged enzyme cytoplasmic and autoinhibitory domains, BnaDGAT11-113 and BnaDGAT11-80, in Escherichia coli strain BL21(DE3), method optimization and evaluation, overview. The tag is located at the disordered N-terminal region, which is distal to the folded C-terminal region and the primary ligand binding site. Hence tag-induced secondary structure elements, if any, might not influence the ligand binding properties
Purification: recombinant His-tagged enzyme cytoplasmic and autoinhibitory domains BnaDGAT11-113 and BnaDGAT11-80 from Escherichia coli strain BL21(DE3) by nickel affinity chromatography. TEV protease tag cleavage as well as enzyme protein concentration after affinity chromatography lead to protein aggregation and are omitted
Application: biofuel production (DGAT1 is a target for genetic manipulation to increase seed oil production in oleaginous plants. Triacylglycerol produced by the enzyme can be a petrochemical alternative)
Names used: BnaC.DGAT1.a; DGAT1; diacylglycerol acyltransferase 1

Roe, N.D.; Handzlik, M.K.; Li, T.; Tian, R. The role of diacylglycerol acyltransferase (DGAT) 1 and 2 in cardiac metabolism and function (2018), Sci. Rep., 8, 4983 .
Organisms: Mus musculus
Protein: Dgat2 (Q9DCV3), Dgat1 (Q9Z2A7)
Natural substrates and products: acyl-CoA + 1,2-diacyl-sn-glycerol -> CoA + 1,2,3-triacylglycerol
Inhibitors (-): DGAT2 inhibitor alone has very modest effect but inhibition of both isoforms substantially reduced 13C fatty acid incorporation into triglyceride (TG) pool in the heart. Coinhibition of DGAT1/2 in the heart abrogates TG turnover and protects the heart against high fat diet-induced lipid accumulation with no adverse effects on basal or dobutamine-stimulated cardiac function. A DGAT2 inhibitor does not further change substrate oxidation in DGAT1 iKO mice
Function: malfunction (inactivation of DGAT1 or DGAT2 in adult mouse heart results in a moderate suppression of triglyceride (TG) synthesis and turnover. Partial inhibition of DGAT activity increases cardiac fatty acid oxidation without affecting PPARalpha signaling, myocardial energetics or contractile function. Coinhibition of DGAT1/2 in the heart abrogates TG turnover and protects the heart against high fat diet-induced lipid accumulation with no adverse effects on basal or dobutamine-stimulated cardiac function); malfunction (inactivation of DGAT1 or DGAT2 in adult mouse heart results in a moderate suppression of triglyceride (TG) synthesis and turnover. Partial inhibition of DGAT activity increases cardiac fatty acid oxidation without affecting PPARalpha signaling, myocardial energetics or contractile function. Coinhibition of DGAT1/2 in the heart abrogates TG turnover and protects the heart against high fat diet-induced lipid accumulation with no adverse effects on basal or dobutamine-stimulated cardiac function. Triglyceride storage is unaffected in DGAT1 inducible knockout (iKO) mice); metabolism (the last step in triglyceride (TG) synthesis is catalyzed by diacylglycerol:acyltransferase (DGAT) which esterifies the diacylglycerol with a fatty acid); physiological function (role of diacylglycerol acyltransferase (DGAT) 1 and 2 in cardiac metabolism and function); physiological function (role of diacylglycerol acyltransferase (DGAT) 1 and 2 in cardiac metabolism and function. The two DGAT isoforms in the heart have partially redundant function)
Source tissue: heart (greater abundance of isozyme DGAT2 mRNA in the heart compared to isozyme DGAT1)
Variants: generation of cardiac-specific constitutive and inducible DGAT1 KO mouse models (cKO and iKO, respectively). Both models show reduced DGAT1 mRNA and protein with no effects on DGAT2 mRNA expression or cardiac triglyceride (TG) content, no differences between genotypes for cardiac lipid droplet number and morphology. Cardiac TG synthesis is modestly reduced with loss of DGAT1, increased oxidation of exogenous fatty acids occurs in DGAT1 iKO hearts, DGAT1 iKO hearts respond normally to high fat diet
Names used: DGAT 1; DGAT 2; diacylglycerol acyltransferase 1; diacylglycerol acyltransferase 2

Rastogi, S.; Singh, A.K.; Chandra, G.; Kushwaha, P.; Pant, G.; Singh, K.; Mitra, K.; Sashidhara, K.V.; Krishnan, M.Y. The diacylglycerol acyltransferase Rv3371 of Mycobacterium tuberculosis is required for growth arrest and involved in stress-induced cell wall alterations (2017), Tuberculosis, 104, 8-19 .
Organisms: Mycobacterium tuberculosis, Mycobacterium tuberculosis ATCC 25618, Mycobacterium tuberculosis H37Rv
Protein: Rv3371 (P9WKA9) [Mycobacterium tuberculosis, Mycobacterium tuberculosis ATCC 25618, Mycobacterium tuberculosis H37Rv]
Natural substrates and products: acyl-CoA + 1,2-diacyl-sn-glycerol -> CoA + 1,2,3-triacylglycerol [Mycobacterium tuberculosis, Mycobacterium tuberculosis H37Rv, Mycobacterium tuberculosis ATCC 25618]
Function: malfunction (a Rv3371 deletion mutant of Mtb shows impaired non-replicating persistence in vitro and altered sensitivity to anti-mycobacterial drugs. In low iron medium, the Rv3371 deletion mutant shows reduced formation of TAG containing extracellular vesicles) [Mycobacterium tuberculosis]; physiological function (the diacylglycerol acyltransferase Rv3371 of Mycobacterium tuberculosis is required for growth arrest and involved in stress-induced cell wall alterations during persistence. It is involved in the biosynthesis of triacylglycerol (TAG). TAG is important to mycobacteria both as cell envelope component and energy reservoir) [Mycobacterium tuberculosis]
Expression: up-regulated (the Rv3371 promoter is minimally active during exponential growth in vitro, but is upregulated under stationary phase, hypoxia, nutrient starvation, nitrosative stress, low iron, in IFN-gamma activated macrophages and infected mice. The low iron-induced expression of Rv3371 is likely due to the de-repression by Rv1404, which is probably activated by ideR) [Mycobacterium tuberculosis]
Localisation: cell membrane (mainly) [Mycobacterium tuberculosis]
Cloning: gene Rv3371, specific to pathogenic mycobacteria, leads to modifications in colony morphotype, bacterial architecture, cell surface properties, and to elevated triacylglycerol (TAG) levels when expressed in Mycolicibacterium smegmatis (Mycobacterium smegmatis) [Mycobacterium tuberculosis]
Names used: DGAT [Mycobacterium tuberculosis]; diacylglycerol acyltransferase [Mycobacterium tuberculosis]; Rv3371 [Mycobacterium tuberculosis]